TTC1: innate immunity interactions
Curated in InnateDB. Organism: Homo sapiens.

- GNA15 physically interacts with TTC1 (physical interaction). two hybrid, PMID 12748287; anti tag coimmunoprecipitation, kidney cell line, PMID 12748287; gst pull down, PMID 12748287; pull down, PMID 12748287; coimmunoprecipitation, PMID 12748287
- GNAI2 physically interacts with TTC1 (physical interaction). anti tag coimmunoprecipitation, kidney cell line, PMID 12748287
- GNAS interacts with TTC1 (physical association). anti tag coimmunoprecipitation, kidney cell line, PMID 12748287; coimmunoprecipitation, PMID 12748287
- HRAS physically interacts with TTC1 (physical interaction). anti tag coimmunoprecipitation, kidney cell line, PMID 12748287
- TTC1 physically interacts with GNAQ (physical interaction). anti tag coimmunoprecipitation, kidney cell line, PMID 12748287; coimmunoprecipitation, PMID 12748287